A compound

Properties
- Formula: C4H9NO2
- Exact mass: 103.0633
- Mol weight: 103.12

Reactions
- this compound + H2O + NADP+ <=> Pyruvate + Methylamine + NADPH + H+ (R01584, EC 1.4.1.17)

This compound is N-Methyl-L-alanine.
KEGG compound C02721

Cross-references
- CAS: 3913-67-5
- PubChem: 5683
- ChEBI: 17519
- PDB-CCD: MAA[PDBj]
- J-GLOBAL: J130.628F
